Pentose Phosphate Pathway in Escherichia coli SMS-3-5
Subsystem of iEcSMS35_1347, a genome-scale metabolic model of Escherichia coli SMS-3-5. It holds 12 reactions and 13 genes.

- D-Glucose 6-phosphate + NADP+ <=> 6-phospho-D-glucono-1,5-lactone + H+ + NADPH in the cytosol. Glucose 6-phosphate dehydrogenase (EC 1.1.1.363, 1.1.1.49), encoded by zwf.
- 6-phospho-D-glucono-1,5-lactone + H2O => 6-Phospho-D-gluconate + H+ in the cytosol. 6-phosphogluconolactonase (EC 3.1.1.31), encoded by pgl.
- 6-Phospho-D-gluconate => 2-Dehydro-3-deoxy-D-gluconate 6-phosphate + H2O in the cytosol. 6-phosphogluconate dehydratase (EC 4.2.1.12), encoded by edd.
- 2-Dehydro-3-deoxy-D-gluconate 6-phosphate => Glyceraldehyde 3-phosphate + Pyruvate in the cytosol. 2-dehydro-3-deoxy-phosphogluconate aldolase (EC 4.1.2.14, 4.1.2.55), encoded by eda.
- Glyceraldehyde 3-phosphate + Sedoheptulose 7-phosphate <=> D-Erythrose 4-phosphate + D-Fructose 6-phosphate in the cytosol. Transaldolase (EC 2.2.1.2), encoded by tal1 or tal2.
- Sedoheptulose 1,7-bisphosphate <=> Dihydroxyacetone phosphate + D-Erythrose 4-phosphate in the cytosol. Sedoheptulose 1,7-bisphosphate D-glyceraldehyde-3-phosphate-lyase (EC 4.1.2.13), encoded by fbaA.
- D-Erythrose 4-phosphate + D-Xylulose 5-phosphate <=> D-Fructose 6-phosphate + Glyceraldehyde 3-phosphate in the cytosol. Transketolase (EC 2.2.1.1), encoded by tktB.
- Alpha-D-Ribose 5-phosphate + D-Xylulose 5-phosphate <=> Glyceraldehyde 3-phosphate + Sedoheptulose 7-phosphate in the cytosol. Transketolase (EC 2.2.1.1), encoded by tktB.
- ATP + Sedoheptulose 7-phosphate => ADP + H+ + Sedoheptulose 1,7-bisphosphate in the cytosol. Phosphofructokinase (s7p) (EC 2.7.1.11), encoded by pfkA.
- 6-Phospho-D-gluconate + NADP+ => CO2 + NADPH + D-Ribulose 5-phosphate in the cytosol. Phosphogluconate dehydrogenase (EC 1.1.1.44, 1.1.1.351), encoded by gnd.
- D-Ribulose 5-phosphate <=> D-Xylulose 5-phosphate in the cytosol. Ribulose 5-phosphate 3-epimerase (EC 5.1.3.1), encoded by rpe.
- Alpha-D-Ribose 5-phosphate <=> D-Ribulose 5-phosphate in the cytosol. Ribose-5-phosphate isomerase (EC 5.3.1.6), encoded by rpiA or rpiB.